Pathway: hopanoid biosynthesis
Organism: Bradyrhizobium diazoefficiens (strain JCM 10833 / BCRC 13528 / IAM 13628 / NBRC 14792 / USDA 110)

Class: Secondary metabolite biosynthesis

Member: Squalene--hopene cyclase, gene shc (blr3004), UniProt P54924, EC 4.2.1.129, 5.4.99.17
  squalene = hop-22(29)-ene [RHEA:17637]
  squalene + H2O = hopan-22-ol [RHEA:16561]
  Location: Cell membrane; Peripheral membrane protein
